Type: protein
Organism: Homo sapiens

Targets:
[this protein] up-regulates the activity of H3C1 by phosphorylation at Ser11. PMID 12588998, PMID 14583461
[this protein] up-regulates Histone H3 (protein family) by phosphorylation. PMID 12588998
[this protein] up-regulates the activity of NFKBIA by phosphorylation at Ser32. PMID 29050234
[this protein] up-regulates the activity of TACC1 by phosphorylation at Ser228. PMID 21531210

Regulator: AURKC
Identifier: Q9UQB9
Protein name: Aurora kinase C